Lactoylglutathione lyase (gene GLO1, UniProt Q04760, HMDBP00392, locus 6p21.3-p21.1); also called Aldoketomutase, Glx I, Glyoxalase I, Ketone-aldehyde mutase, Methylglyoxalase, S-D-lactoylglutathione methylglyoxal lyase

Organism: Homo sapiens
EC: 4.4.1.5
General function: Involved in lactoylglutathione lyase activity
Specific function: Catalyzes the conversion of hemimercaptal, formed from methylglyoxal and glutathione, to S-lactoylglutathione. Involved in the regulation of TNF-induced transcriptional activity of NF-kappa-B.
Domains: Glyoxalase (PF00903)

Reactions:
reaction R02530 (experimental data)

Pathways:
Leigh Syndrome (SMP00196); methylglyoxal degradation; Primary hyperoxaluria II, PH2 (SMP00558); Pyruvaldehyde Degradation (SMP00459); Pyruvate Decarboxylase E1 Component Deficiency (PDHE1 Deficiency) (SMP00334); Pyruvate Dehydrogenase Complex Deficiency (SMP00212); Pyruvate kinase deficiency (SMP00559); Pyruvate metabolism (map00620); Pyruvate metabolism (map00620)

Associated metabolites:
S-Lactoylglutathione; Pyruvaldehyde; Glutathione (PMID 17609286, 17664277)

Gene Ontology:
Biological process: carbohydrate metabolic process; negative regulation of apoptotic process; glutathione metabolic process; regulation of transcription from RNA polymerase II promoter; methylglyoxal metabolic process
Cellular component: cytoplasm
Function: ion binding; cation binding; metal ion binding; binding; catalytic activity; lyase activity; carbon-sulfur lyase activity; lactoylglutathione lyase activity
Molecular function: metal ion binding; lactoylglutathione lyase activity

References:
PMID 14574404, PMID 14702039, PMID 15489334, PMID 19608861, PMID 19413330, PMID 7684374, PMID 8449929, PMID 8670058, PMID 10564821, PMID 9218781, PMID 9705294, PMID 10521255